microRNA: hsa-miR-15b-3p
Species: Homo sapiens
Database: DIANA-TarBase

Experimentally supported targets (44):
- GSR (glutathione-disulfide reductase)
- ENSA (endosulfine alpha)
- CA5B (carbonic anhydrase 5B)
- FAM204A (family with sequence similarity 204 member A)
- N4BP2 (NEDD4 binding protein 2)
- HELZ (helicase with zinc finger)
- LYSMD3 (LysM domain containing 3)
- HIBCH (3-hydroxyisobutyryl-CoA hydrolase)
- PLAG1 (PLAG1 zinc finger)
- ELF1 (E74 like ETS transcription factor 1)
- PIK3R4 (phosphoinositide-3-kinase regulatory subunit 4)
- POT1 (protection of telomeres 1)
- CXCL2 (C-X-C motif chemokine ligand 2)
- MAT2A (methionine adenosyltransferase 2A)
- LMAN1 (lectin, mannose binding 1)
- CCND2 (cyclin D2)
- ELL2 (elongation factor for RNA polymerase II 2)
- FAM217B (family with sequence similarity 217 member B)
- SLC7A2 (solute carrier family 7 member 2)
- RBM28 (RNA binding motif protein 28)
- NFAT5 (nuclear factor of activated T cells 5)
- DDAH1 (dimethylarginine dimethylaminohydrolase 1)
- MKNK2 (MAPK interacting serine/threonine kinase 2)
- PRKX (protein kinase cAMP-dependent X-linked catalytic subunit)
- RBM26 (RNA binding motif protein 26)
- RAB3B (RAB3B, member RAS oncogene family)
- AKAP11 (A-kinase anchoring protein 11)
- CDK6 (cyclin dependent kinase 6)
- SLC25A12 (solute carrier family 25 member 12)
- PPP1R13B (protein phosphatase 1 regulatory subunit 13B)
- TAOK1 (TAO kinase 1)
- CDKN1A (cyclin dependent kinase inhibitor 1A)
- BHLHE22 (basic helix-loop-helix family member e22)
- RBBP6 (RB binding protein 6, ubiquitin ligase)
- CABP7 (calcium binding protein 7)
- PRKAG1 (protein kinase AMP-activated non-catalytic subunit gamma 1)
- NNT (nicotinamide nucleotide transhydrogenase)
- SCD (stearoyl-CoA desaturase)
- SRPK2 (SRSF protein kinase 2)
- SPEN (spen family transcriptional repressor)
- CMAS (cytidine monophosphate N-acetylneuraminic acid synthetase)
- BPTF (bromodomain PHD finger transcription factor)
- USP10 (ubiquitin specific peptidase 10)
- PDZD8 (PDZ domain containing 8)
